Text mining of the figure suggests these Homo sapiens genes: MAPK8IP1, MAP2K7, MAPK8, MAPK9, MAPK10

Caption: JNK’s scaffold protein JIP-1. JIP-1 is a crucial regulator of the JNK signaling pathway. It links multiple MAPK members, tethering them together and accelerating the reaction cascade. JIP-1 regulates signal transduction and helps localize pathway in components of the cell such as the plasma membrane, the cytoplasm, the nucleus, the Golgi and in neurons in the pre- and post-synaptic elements.
Paper: JNK3 as Therapeutic Target and Biomarker in Neurodegenerative and Neurodevelopmental Brain Diseases. Clara Alice Musi, et al. Cells. 2020 Oct;9(10):2190. PMC7600688, F2
Pathway figure: JNK’s scaffold protein JIP-1
